Ortholog: heat-stable enterotoxin STa/STI
KEGG ortholog K16883
Symbol: sta

Modules:
- ETEC pathogenicity signature, heat-labile and heat-stable enterotoxins (M00576)

Functional classification:
- KEGG Orthology (KO) > Brite Hierarchies > Protein families: signaling and cellular processes > Bacterial toxins
- Bacterial toxins > Type III toxins: Intracellular toxins > Others > Heat-stable enterotoxin

References:
- Turner SM et al. Weapons of mass destruction: virulence factors of the global killer enterotoxigenic Escherichia coli. FEMS Microbiol Lett 263:10-20 (2006) doi:10.1111/j.1574-6968.2006.00401.x
